Caption: Regeneration in the liver can be broadly characterized into hepatocellular or biliary regeneration. In the former context, progenitor cells irradiate from the portal tracts, in which they are sheathed in laminin, which facilitates their expansion. Upon exit from the laminin niche, these cells are subject to differentiation cues, such as Wnt and HGF, which activate the pro-hepatocyte transcriptional cascade in HPCs. In biliary regeneration, HPCs emerge in a similar fashion, but they remain in the laminin ECM, in which fibroblasts are able to influence their maturation though activation of the Notch signaling pathway. This pathway influences the activation of the HNF6/HNF1β transcriptional network to correctly specify cholangiocytes.
Paper: Differentiation of progenitors in the liver: a matter of local choice. Luke Boulter, et al. J Clin Invest. 2013 May 1;123(5):1867-1873. PMC3635730, Figure 2
Pathway figure: Differentiation of progenitors in the liver: a matter of local choice
